A drug

Properties
  Formula: C24H31FO3
  Exact mass: 386.2257
  Mol weight: 386.50

Efficacy
  Antihyperlipidemic, HMG-CoA reductase inhibitor

Targets
  HMGCR

Pathways of the targets
  Terpenoid backbone biosynthesis (hsa00900)

Class
  Hypolipidemic agent
  DG01946  Hypolipidemic agent
  DG01660  HMG-CoA reductase inhibitor

The drug described above: Dalvastatin (USAN/INN)
KEGG drug D03643

Classification
  Drug groups > Hypolipidemic agent > DG01946  Hypolipidemic agent > DG01660  HMG-CoA reductase inhibitor
  Target-based classification of drugs > Enzymes > Oxidoreductases (EC1) > Dehydrogenases > HMGCR

Cross-references
  CAS: 132100-55-1
  PubChem: 17397743
  LigandBox: D03643
  NIKKAJI: J413.233E
